EC 1.1.1.146: 11beta-hydroxysteroid dehydrogenase (BRENDA) (part 12 of 15)

Wang, H.; Robl, J.A.; Hamann, L.G.; Simpkins, L.; Golla, R.; Li, Y.X.; Seethala, R.; Zvyaga, T.; Gordon, D.A.; Li, J.J. Generation of 3,8-substituted 1,2,4-triazolopyridines as potent inhibitors of human 11beta-hydroxysteroid dehydrogenase type 1 (11beta-HSD-1) (2011), Bioorg. Med. Chem. Lett., 21, 4146-4149.
Organisms: Homo sapiens, Mus musculus
Protein: HSD11B1 (P28845) [Homo sapiens]; Hsd11b1 (P50172) [Mus musculus]
Inhibitors (-): 5-(3-chloro-2-methylphenoxy)-3-(4-hydroxybicyclo[2.2.2]oct-1-yl)-[1,2,4]triazolo[4,3-a]pyridine (potent and metabolically stable inhibitor with about 200fold selectivity for isoform 11beta-HSD-1 versus isoform 11beta-HSD-2) [Homo sapiens, Mus musculus]
IC50: 0.000012 mM for 5-(3-chloro-2-methylphenoxy)-3-(4-hydroxybicyclo[2.2.2]oct-1-yl)-[1,2,4]triazolo[4,3-a]pyridine (pH not specified in the publication, temperature not specified in the publication) [Homo sapiens]; 0.00103 mM for 5-(3-chloro-2-methylphenoxy)-3-(4-hydroxybicyclo[2.2.2]oct-1-yl)-[1,2,4]triazolo[4,3-a]pyridine (pH not specified in the publication, temperature not specified in the publication) [Mus musculus]

Wu, S.C.; Yoon, D.; Chin, J.; van Kirk, K.; Seethala, R.; Golla, R.; He, B.; Harrity, T.; Kunselman, L.K.; Morgan, N.N.; Ponticiello, R.P.; Taylor, J.R.; Zebo, R.; Harper, T.W.; Li, W.; Wang, M.; Zhang, L.; Sleczka, B.G.; Nayeem, A.; Sheriff, S.; Camac, D.M.; Morin, P.E.; Everlof, J.G.; Li, Y.X.; Ferraro, C.A.; et al. Discovery of 3-hydroxy-4-cyano-isoquinolines as novel, potent, and selective inhibitors of human 11beta-hydroxydehydrogenase 1 (11beta-HSD1) (2011), Bioorg. Med. Chem. Lett., 21, 6693-6698.
Organisms: Homo sapiens, Mus musculus
Protein: HSD11B1 (P28845) [Homo sapiens]; Hsd11b1 (P50172) [Mus musculus]
Inhibitors (-): 1-[(2-chlorobenzyl)oxy]-7-fluoro-3-hydroxyisoquinoline-4-carbonitrile (compound with a superior metabolic stability profile, but sub-optimal with respect to aqueous solubility) [Homo sapiens, Mus musculus]; 1-[(2-chlorobenzyl)sulfanyl]-3-hydroxy-5,6,7,8-tetrahydroisoquinoline-4-carbonitrile (good inhibitory activity. Compound undergoes oxidative metabolism at several sites) [Homo sapiens, Mus musculus]; 1-[(2-chlorobenzyl)sulfanyl]-7-fluoro-3-hydroxyisoquinoline-4-carbonitrile (overall good inhibitory activity and metabolic stability) [Homo sapiens, Mus musculus]; 2-[(2-chlorobenzyl)sulfanyl]-4-hydroxy-6-phenylpyrimidine-5-carbonitrile (lead compound for development of inhibitors, the hydroxypyrimidine may act as a H-bonding pharmacophore. Compound has good cross species 11beta-HSD1 inhibitory activity for the mouse, cynomolgus monkey, and human enzymes) [Homo sapiens, Mus musculus]; 8-[[(2-cyanopyridin-3-yl)methyl]sulfanyl]-6-hydroxy-3,4-dihydro-1H-pyrano[3,4-c]pyridine-5-carbonitrile [Homo sapiens, Mus musculus]
IC50: 0.000002 mM for 1-[(2-chlorobenzyl)sulfanyl]-7-fluoro-3-hydroxyisoquinoline-4-carbonitrile (22°C, pH not specified in the publication, assay on microsomes) [Homo sapiens]; 0.000005 mM for 1-[(2-chlorobenzyl)sulfanyl]-3-hydroxy-5,6,7,8-tetrahydroisoquinoline-4-carbonitrile (22°C, pH not specified in the publication, assay on microsomes) [Homo sapiens, Mus musculus]; 0.000007 mM for 1-[(2-chlorobenzyl)sulfanyl]-7-fluoro-3-hydroxyisoquinoline-4-carbonitrile (22°C, pH not specified in the publication, assay on microsomes) [Mus musculus]; 0.000008 mM for 1-[(2-chlorobenzyl)oxy]-7-fluoro-3-hydroxyisoquinoline-4-carbonitrile (22°C, pH not specified in the publication, assay on microsomes) [Homo sapiens]; 0.000012 mM for 8-[[(2-cyanopyridin-3-yl)methyl]sulfanyl]-6-hydroxy-3,4-dihydro-1H-pyrano[3,4-c]pyridine-5-carbonitrile (22°C, pH not specified in the publication, assay on microsomes) [Homo sapiens]; 0.000021 mM for 1-[(2-chlorobenzyl)oxy]-7-fluoro-3-hydroxyisoquinoline-4-carbonitrile (22°C, pH not specified in the publication, assay on microsomes) [Mus musculus]; 0.000027 mM for 2-[(2-chlorobenzyl)sulfanyl]-4-hydroxy-6-phenylpyrimidine-5-carbonitrile (22°C, pH not specified in the publication, assay on microsomes) [Homo sapiens]; 0.000058 mM for 2-[(2-chlorobenzyl)sulfanyl]-4-hydroxy-6-phenylpyrimidine-5-carbonitrile (22°C, pH not specified in the publication, assay on microsomes) [Mus musculus]; 0.000105 mM for 8-[[(2-cyanopyridin-3-yl)methyl]sulfanyl]-6-hydroxy-3,4-dihydro-1H-pyrano[3,4-c]pyridine-5-carbonitrile (22°C, pH not specified in the publication, assay on microsomes) [Mus musculus]
Crystal structure: co-crystal structure of inhibitor 8-[[(2-cyanopyridin-3-yl)methyl]sulfanyl]-6-hydroxy-3,4-dihydro-1H-pyrano[3,4-c]pyridine-5-carbonitrile with enzyme and cofactor NADP+. Structure shows a critical H-bonding interaction between the OH pharmacophore of the inhibitor and the side chains of S170 and Y183 residues at the catalytic site of the enzyme [Homo sapiens]
Cloning: expression in HEK-293 cell [Homo sapiens, Mus musculus]

Ye, X.Y.; Chen, S.Y.; Nayeem, A.; Golla, R.; Seethala, R.; Wang, M.; Harper, T.; Sleczka, B.G.; Li, Y.X.; He, B.; Kirby, M.; Gordon, D.A.; Robl, J.A. Design, synthesis, and SAR studies of novel polycyclic acids as potent and selective inhibitors of human 11beta-hydroxysteroid dehydrogenase type 1 (11beta-HSD-1) (2011), Bioorg. Med. Chem. Lett., 21, 6699-6704.
Organisms: Homo sapiens, Mus musculus
Protein: HSD11B1 (P28845) [Homo sapiens]; Hsd11b1 (P50172) [Mus musculus]
Inhibitors (-): [2-(4-fluorophenyl)tricyclo[3.3.1.13,7]dec-2-yl]acetic acid (lead compound for high throughput screening of inhibitors. A hydrophobic group at C-2 position dramatically enhances potency) [Homo sapiens]; [2-(4-fluorophenyl)tricyclo[3.3.1.13,7]dec-2-yl]acetic acid [Mus musculus]; [5-fluoro-2-(4-fluorophenyl)tricyclo[3.3.1.13,7]dec-2-yl]acetic acid (good in vitro potency for the human enzyme while exhibiting enhanced metabolic stability in liver microsomes compared to lead compound [2-(4-fluorophenyl)tricyclo[3.3.1.13,7]dec-2-yl]acetic acid) [Homo sapiens]; [5-fluoro-2-(4-fluorophenyl)tricyclo[3.3.1.13,7]dec-2-yl]acetic acid [Mus musculus]; [9-(4-fluorophenyl)bicyclo[3.3.1]non-9-yl]acetic acid [Homo sapiens, Mus musculus]
IC50: 0.000003 mM for [9-(4-fluorophenyl)bicyclo[3.3.1]non-9-yl]acetic acid (pH not specified in the publication, temperature not specified in the publication) [Homo sapiens]; 0.000012 mM for [2-(4-fluorophenyl)tricyclo[3.3.1.13,7]dec-2-yl]acetic acid (pH not specified in the publication, temperature not specified in the publication) [Homo sapiens]; 0.000013 mM for [5-fluoro-2-(4-fluorophenyl)tricyclo[3.3.1.13,7]dec-2-yl]acetic acid (pH not specified in the publication, temperature not specified in the publication) [Homo sapiens]; 0.00012 mM for [2-(4-fluorophenyl)tricyclo[3.3.1.13,7]dec-2-yl]acetic acid (pH not specified in the publication, temperature not specified in the publication) [Mus musculus]; 0.000184 mM for [9-(4-fluorophenyl)bicyclo[3.3.1]non-9-yl]acetic acid (pH not specified in the publication, temperature not specified in the publication) [Mus musculus]; 0.001616 mM for [5-fluoro-2-(4-fluorophenyl)tricyclo[3.3.1.13,7]dec-2-yl]acetic acid (pH not specified in the publication, temperature not specified in the publication) [Mus musculus]

Udagawa, S.; Sakami, S.; Takemura, T.; Sato, M.; Arai, T.; Nitta, A.; Aoki, T.; Kawai, K.; Iwamura, T.; Okazaki, S.; Takahashi, T.; Kaino, M. Discovery of novel 7-membered cyclic amide derivatives that inhibit 11beta-hydroxysteroid dehydrogenase type 1 (2013), Bioorg. Med. Chem. Lett., 23, 1617-1621.
Organisms: Homo sapiens, Mus musculus
Protein: HSD11B1 (P28845) [Homo sapiens]; Hsd11b1 (P50172) [Mus musculus]
Inhibitors (-): 8,8-dimethyl-5-(1-hydroxytricyclo[3.3.1.13,7]dec-3-yl)-1-(4-chlorophenyl)-5,6,7,8-tetrahydropyrazolo[4,3-c]azepin-4(1H)-one (shows excellent stability against cytochrome P450 metabolism) [Homo sapiens]; 8,8-dimethyl-5-(1-hydroxytricyclo[3.3.1.13,7]dec-3-yl)-1-(4-chlorophenyl)-5,6,7,8-tetrahydropyrazolo[4,3-c]azepin-4(1H)-one (compound is orally active and shows the same tendency as pioglitazone in diet-induced obesity mice) [Mus musculus]; 8,8-dimethyl-5-(1-hydroxytricyclo[3.3.1.13,7]dec-3-yl)-1-phenyl-5,6,7,8-tetrahydropyrazolo[4,3-c]azepin-4(1H)-one (methyl substitution at the 8-position achieves an approximately 15fold improvement in potency over the non-substituted compound) [Homo sapiens]; 8,8-dimethyl-5-(1-hydroxytricyclo[3.3.1.13,7]dec-3-yl)-1-phenyl-5,6,7,8-tetrahydropyrazolo[4,3-c]azepin-4(1H)-one (compound is orally active and shows the same tendency as pioglitazone in diet-induced obesity mice) [Mus musculus]
IC50: 0.000003 mM for 8,8-dimethyl-5-(1-hydroxytricyclo[3.3.1.13,7]dec-3-yl)-1-(4-chlorophenyl)-5,6,7,8-tetrahydropyrazolo[4,3-c]azepin-4(1H)-one (pH not specified in the publication, temperature not specified in the publication) [Homo sapiens]; 0.0000089 mM for 8,8-dimethyl-5-(1-hydroxytricyclo[3.3.1.13,7]dec-3-yl)-1-phenyl-5,6,7,8-tetrahydropyrazolo[4,3-c]azepin-4(1H)-one (pH not specified in the publication, temperature not specified in the publication) [Homo sapiens]; 0.0000098 mM for 8,8-dimethyl-5-(1-hydroxytricyclo[3.3.1.13,7]dec-3-yl)-1-phenyl-5,6,7,8-tetrahydropyrazolo[4,3-c]azepin-4(1H)-one (pH not specified in the publication, temperature not specified in the publication) [Mus musculus]; 0.000035 mM for 8,8-dimethyl-5-(1-hydroxytricyclo[3.3.1.13,7]dec-3-yl)-1-(4-chlorophenyl)-5,6,7,8-tetrahydropyrazolo[4,3-c]azepin-4(1H)-one (pH not specified in the publication, temperature not specified in the publication) [Mus musculus]

Su, X.; Vicker, N.; Thomas, M.P.; Pradaux-Caggiano, F.; Halem, H.; Culler, M.D.; Potter, B.V. Discovery of adamantyl heterocyclic ketones as potent 11beta-hydroxysteroid dehydrogenase type 1 inhibitors (2011), ChemMedChem, 6, 1439-1451.
Organisms: Homo sapiens
Protein: HSD11B1 (P28845)
Inhibitors (-): 2-[(4-methyl-4H-1,2,4-triazol-3-yl)sulfanyl]-1-(tricyclo[3.3.1.13,7]dec-1-yl)ethanone (the triazole methyl group fits in a pocket formed by I121, T124 and Y183. The carbonyl group is predicted to form hydrogen bonds to residues Y183 and S170. The adamantyl group is predicted to fit tightly in a hydrophobic pocket formed by L171, Y177 and L217. Half-life in liver microsomes 68 min); 2-[(5-methyl-1,3,4-thiadiazol-2-yl)sulfonyl]-1-(tricyclo[3.3.1.13,7]dec-1-yl)ethanone (additionally inhibits cytochrome P450 enzyme 3A4-BFC with an IC50 value of 6.3 microM. Half-life in liver microsomes 34 min)
IC50: 0.000019 mM for 2-[(4-methyl-4H-1,2,4-triazol-3-yl)sulfanyl]-1-(tricyclo[3.3.1.13,7]dec-1-yl)ethanone (37°C, pH not specified in the publication, cellular assay); 0.000031 mM for 2-[(5-methyl-1,3,4-thiadiazol-2-yl)sulfonyl]-1-(tricyclo[3.3.1.13,7]dec-1-yl)ethanone (37°C, pH not specified in the publication, cellular assay)
Cloning: expression in HEK-293 cell

Xia, G.; Liu, L.; Liu, H.; Yu, J.; Xu, Z.; Chen, Q.; Ma, C.; Li, P.; Xiong, B.; Liu, X.; Shen, J. Design and synthesis of (R)-1-arylsulfonylpiperidine-2-carboxamides as 11beta-hydroxysteroid dehydrogenase type 1 inhibitors (2013), ChemMedChem, 8, 577-581.
Organisms: Homo sapiens, Mus musculus
Protein: HSD11B1 (P28845) [Homo sapiens]; Hsd11b1 (P50172) [Mus musculus]
Inhibitors (-): (2R)-N-(5-hydroxytricyclo[3.3.1.13,7]dec-2-yl)-1-[(3-chloro-2-methylphenyl)sulfonyl]piperidine-2-carboxamide [Homo sapiens]; (2R)-N-(5-hydroxytricyclo[3.3.1.13,7]dec-2-yl)-1-[(3-chloro-2-methylphenyl)sulfonyl]piperidine-2-carboxamide (treatment of BALB/c mice 15, and 60 m per kg dose-dependently decreases the formation of prednisolone, with respective inhibition ratios of 72 and 88%. The concentration of inhibitor in subcutaneous and celiac adipose as well as liver tissue remains high within 1 h after i.v. treatment, whereas the concentration in plasma dramatically decreases 15 min after administration. The inhibitor is also eliminated moderately in adipose and liver tissue over the subsequent 5 h) [Mus musculus]; (2R)-N-(tricyclo[3.3.1.13,7]dec-2-yl)-1-[(3-chloro-2-methylphenyl)sulfonyl]piperidine-2-carboxamide [Homo sapiens, Mus musculus]; (2R)-N-cycloheptyl-1-[(3-chloro-2-methylphenyl)sulfonyl]piperidine-2-carboxamide [Homo sapiens, Mus musculus]; (2R)-N-[(1R,2S,4R)-1,7,7-trimethylbicyclo[2.2.1]hept-2-yl]-1-[(3-chloro-2-methylphenyl)sulfonyl]piperidine-2-carboxamide [Homo sapiens, Mus musculus]
IC50: 0.0000012 mM for (2R)-N-(5-hydroxytricyclo[3.3.1.13,7]dec-2-yl)-1-[(3-chloro-2-methylphenyl)sulfonyl]piperidine-2-carboxamide (pH not specified in the publication, temperature not specified in the publication) [Homo sapiens]; 0.0000015 mM for (2R)-N-(tricyclo[3.3.1.13,7]dec-2-yl)-1-[(3-chloro-2-methylphenyl)sulfonyl]piperidine-2-carboxamide (pH not specified in the publication, temperature not specified in the publication) [Homo sapiens]; 0.0000031 mM for (2R)-N-[(1R,2S,4R)-1,7,7-trimethylbicyclo[2.2.1]hept-2-yl]-1-[(3-chloro-2-methylphenyl)sulfonyl]piperidine-2-carboxamide (pH not specified in the publication, temperature not specified in the publication) [Homo sapiens]; 0.0000037 mM for (2R)-N-cycloheptyl-1-[(3-chloro-2-methylphenyl)sulfonyl]piperidine-2-carboxamide (pH not specified in the publication, temperature not specified in the publication) [Homo sapiens]; 0.000013 mM for (2R)-N-(tricyclo[3.3.1.13,7]dec-2-yl)-1-[(3-chloro-2-methylphenyl)sulfonyl]piperidine-2-carboxamide (pH not specified in the publication, temperature not specified in the publication) [Mus musculus]; 0.000015 mM for (2R)-N-(5-hydroxytricyclo[3.3.1.13,7]dec-2-yl)-1-[(3-chloro-2-methylphenyl)sulfonyl]piperidine-2-carboxamide (pH not specified in the publication, temperature not specified in the publication) [Mus musculus]; 0.000024 mM for (2R)-N-[(1R,2S,4R)-1,7,7-trimethylbicyclo[2.2.1]hept-2-yl]-1-[(3-chloro-2-methylphenyl)sulfonyl]piperidine-2-carboxamide (pH not specified in the publication, temperature not specified in the publication) [Mus musculus]; 0.000032 mM for (2R)-N-cycloheptyl-1-[(3-chloro-2-methylphenyl)sulfonyl]piperidine-2-carboxamide (pH not specified in the publication, temperature not specified in the publication) [Mus musculus]

Fernandino, J.I.; Hattori, R.S.; Kishii, A.; Struessmann, C.A.; Somoza, G.M. The cortisol and androgen pathways cross talk in high temperature-induced masculinization: the 11beta-hydroxysteroid dehydrogenase as a key enzyme (2012), Endocrinology, 153, 6003-6011.
Organisms: Odontesthes bonariensis
Expression: up-regulated (larvae reared at male-producing temperature, and cortisol treatment produce significant increases in isoform Hsd11B2 mRNA expression. Also, gonadal explants incubated in the presence of cortisol show increases of 11-ketotestosterone levels in the medium)
Names used: Hsd11B2

Xu, Z.; Tice, C.M.; Zhao, W.; Cacatian, S.; Ye, Y.J.; Singh, S.B.; Lindblom, P.; McKeever, B.M.; Krosky, P.M.; Kruk, B.A.; Berbaum, J.; Harrison, R.K.; Johnson, J.A.; Bukhtiyarov, Y.; Panemangalore, R.; Scott, B.B.; Zhao, Y.; Bruno, J.G.; Togias, J.; Guo, J.; Guo, R.; Carroll, P.J.; McGeehan, G.M.; Zhuang, L. et al. Structure-based design and synthesis of 1,3-oxazinan-2-one inhibitors of 11beta-hydroxysteroid dehydrogenase type 1 (2011), J. Med. Chem., 54, 6050-6062.
Organisms: Homo sapiens
Protein: HSD11B1 (P28845)
Inhibitors (-): (6S)-6-(4-fluorophenyl)-6-(2-hydroxyethyl)-3-[1-(2',4'-difluorobiphenyl-4-yl)ethyl]-1,3-oxazinan-2-one (displays more than 1000fold selectivity for isoform 11beta-HSD1 over three related hydroxysteroid dehydrogenases, three CYP isozymes, hERG, and three nuclear receptors. When dosed orally at 30 mg/kg to mice, compound is distributed into adipose and liver); (6S)-6-(4-fluorophenyl)-6-(2-hydroxyethyl)-3-[1-(4'-fluorobiphenyl-4-yl)ethyl]-1,3-oxazinan-2-one
IC50: 0.0000005 mM for (6S)-6-(4-fluorophenyl)-6-(2-hydroxyethyl)-3-[1-(4'-fluorobiphenyl-4-yl)ethyl]-1,3-oxazinan-2-one (pH 7.4, 22°C, microsomal assay); 0.0000008 mM for (6S)-6-(4-fluorophenyl)-6-(2-hydroxyethyl)-3-[1-(2',4'-difluorobiphenyl-4-yl)ethyl]-1,3-oxazinan-2-one (pH 7.4, 22°C, microsomal assay)
Cloning: expression in CHO cells

Rasheeda, M.K.; Kagawa, H.; Kirubagaran, R.; Dutta-Gupta, A.; Senthilkumaran, B. Cloning, expression and enzyme activity analysis of testicular 11beta-hydroxysteroid dehydrogenase during seasonal cycle and after hCG induction in air-breathing catfish Clarias gariepinus (2010), J. Steroid Biochem. Mol. Biol., 120, 1-10.
Organisms: Clarias gariepinus
Natural substrates and products: 11beta-hydroxytestosterone + NAD+ -> 11-oxotestosterone + NADH + H+
Cofactors: NAD+
KM: 0.000056 mM for 11beta-hydroxytestosterone (pH 7.4, 37°C, microsomal assay)
Expression: up-regulated (administration of human chorionic gonadotropin during prespawning and resting phases reveals initial rise in 11beta-HSD2 transcript at 4 h followed by gradual increase at 8 h, 12 h and peaking at 24 h, only in testis of prespawning phase)
Source tissue: gill (prominent expression in testis, anterior kidney, liver and gills); kidney (prominent expression in testis, anterior kidney, liver and gills); liver (prominent expression in testis, anterior kidney, liver and gills); testis (prominent expression in testis, anterior kidney, liver and gills. Expression of isoform 11beta-HSD2 in testis and serum levels of 11-ketotestosterone are high in the prespawning phase)
Cloning: expression in COS-7 cell
Names used: 11beta-HSD2

Kratschmar, D.V.; Vuorinen, A.; Da Cunha, T.; Wolber, G.; Classen-Houben, D.; Doblhoff, O.; Schuster, D.; Odermatt, A. Characterization of activity and binding mode of glycyrrhetinic acid derivatives inhibiting 11beta-hydroxysteroid dehydrogenase type 2 (2011), J. Steroid Biochem. Mol. Biol., 125, 129-142.
Organisms: Homo sapiens
Protein: HSD11B1 (P28845) (isoform 11beta-HSD1)
Inhibitors (-): (3beta)-3-hydroxy-18,29-epoxyolean-12-ene-11,29-dione (IC50 value for isoform 11beta-HSD2 above 25 microM. Docking studies into isoforms 11beta-HSD1 and 11beta-HSD2 binding sites); (3beta)-3-[(3-carboxypropanoyl)oxy]urs-12-en-28-oic acid (IC50 value for isoform 11beta-HSD2 above 3 microM. Docking studies into isoforms 11beta-HSD1 and 11beta-HSD2 binding sites); (3beta)-30-[hydroxy(methyl)amino]-11,30-dioxoolean-12-en-3-yl acetate (IC50 value for isoform 11beta-HSD1 above 1 microM. Docking studies into isoforms 11beta-HSD1 and 11beta-HSD2 binding sites); (3S,4aR,6aR,6bS,8aS,11S,12aR,14aR,14bS)-4,4,6a,6b,8a,11,14b-heptamethyl-11-[(methylsulfonyl)amino]-14-oxo-1,2,3,4,4a,5,6,6a,6b,7,8,8a,9,10,11,12,12a,14,14a,14b-icosahydropicen-3-yl acetate (IC50 value for isoform 11beta-HSD1 above 40 microM. Docking studies into isoforms 11beta-HSD1 and 11beta-HSD2 binding sites)
IC50: 0.000025 mM for (3beta)-3-[(3-carboxypropanoyl)oxy]urs-12-en-28-oic acid (pH 7.4, 37°C); 0.000049 mM for (3beta)-3-hydroxy-18,29-epoxyolean-12-ene-11,29-dione (pH 7.4, 37°C)
Cloning: expression in HEK-293 cell

Xia, G.; Liu, L.; Xue, M.; Liu, H.; Yu, J.; Li, P.; Chen, Q.; Xiong, B.; Liu, X.; Shen, J. Discovery of novel sulfonamides as potent and selective inhibitors against human and mouse 11beta-hydroxysteroid dehydrogenase type 1 (2012), Mol. Cell. Endocrinol., 358, 46-52.
Organisms: Homo sapiens, Mus musculus
Protein: HSD11B1 (P28845) [Homo sapiens]; Hsd11b1 (P50172) [Mus musculus]
Inhibitors (-): 1-[(3-chloro-2-methylcyclohexyl)sulfonyl]-N-[(+)-bornyl]piperidine-3-carboxamide [Homo sapiens, Mus musculus]; 1-[(3-chloro-2-methylcyclohexyl)sulfonyl]-N-[(+)-isopinocampheyl]piperidine-3-carboxamide [Homo sapiens]; 1-[(3-chloro-2-methylcyclohexyl)sulfonyl]-N-[(+)-isopinocampheyl]piperidine-3-carboxamide (71% and 62% inhibition of enzyme in adipose and liver tissue at 1 h after administration, short-acting compound displaying a significant drop in potency in the subsequent 3 h) [Mus musculus]
IC50: 0.00000003 mM for 1-[(3-chloro-2-methylcyclohexyl)sulfonyl]-N-[(+)-bornyl]piperidine-3-carboxamide (pH 7.4, 37°C) [Homo sapiens]; 0.0000004 mM for 1-[(3-chloro-2-methylcyclohexyl)sulfonyl]-N-[(+)-isopinocampheyl]piperidine-3-carboxamide (pH 7.4, 37°C) [Homo sapiens]; 0.000018 mM for 1-[(3-chloro-2-methylcyclohexyl)sulfonyl]-N-[(+)-isopinocampheyl]piperidine-3-carboxamide (pH 7.4, 37°C) [Mus musculus]; 0.000123 mM for 1-[(3-chloro-2-methylcyclohexyl)sulfonyl]-N-[(+)-bornyl]piperidine-3-carboxamide (pH 7.4, 37°C) [Mus musculus]

Favia, A.; Masetti, M.; Recanatini, M.; Cavalli, A. Substrate binding process and mechanistic functioning of type 1 11beta-hydroxysteroid dehydrogenase from enhanced sampling methods (2011), PLoS ONE, 6, e25375.
Organisms: Homo sapiens
Protein: HSD11B1 (P28845)
Crystal structure: docking of cortisone into the catalytic site of wild type and mutant Y177A, PDB entry 2BEL. The catalytic site is stabilised in the enzyme dimer. Residues K44, N123, and T222 at the bottom of the cavity define a small functional back-door that allows water to enter or exit, making it easier for the substrate to leave or occupy the site. Residue Y177 is involved in stabilising interactions with the A ring of the substrate

Hu, G.; Lin, H.; Lian, Q.; Zhou, S.; Guo, J.; Zhou, H.; Chu, Y.; Ge, R. Curcumin as a potent and selective inhibitor of 11beta-hydroxysteroid dehydrogenase 1: improving lipid profiles in high-fat-diet-treated rats (2013), PLoS ONE, 8, e49976.
Organisms: Homo sapiens, Rattus norvegicus
Protein: HSD11B1 (P28845) [Homo sapiens]; Hsd11b1 (P16232) [Rattus norvegicus]
Inhibitors (-): (1E,4E)-1,5-bis(thiophen-2-yl) penta-1,4-dien-3-one (derivative of curcumin, IC50 value in intact cells 93 nM. Not inhibitory to isoform 11beta-HSD2 in kidney at 100 microM) [Homo sapiens]; (1E,4E)-1,5-bis(thiophen-2-yl) penta-1,4-dien-3-one (derivative of curcumin, IC50 value in intact cells 184 nM. Not inhibitory to isoform 11beta-HSD2 in kidney at 100 microM) [Rattus norvegicus]; curcumin (inhibitory against isoform 11beta-HSD1 in intact cells with IC50 value of 2.29 microM) [Homo sapiens]; curcumin (inhibitory against isoform 11beta-HSD1 in intact cells with IC50 value of 5.79 microM, competitive. Treatment with curcumin reduces serum glucose, cholesterol, triglyceride, low density lipoprotein levels in high-fat-diet-induced obese rats) [Rattus norvegicus]
Application: medicine (curcumin is inhibitory to isoform 11beta-HSD1 in intact cells with IC50 value of 5.79 microM, competitive. Treatment with curcumin reduces serum glucose, cholesterol, triglyceride, low density lipoprotein levels in high-fat-diet-induced obese rats) [Rattus norvegicus]

Latif, S.A.; Shen, M.; Ge, R.S.; Sottas, C.M.; Hardy, M.P.; Morris, D.J. Role of 11beta-OH-C(19) and C(21) steroids in the coupling of 11beta-HSD1 and 17beta-HSD3 in regulation of testosterone biosynthesis in rat Leydig cells (2011), Steroids, 76, 682-689.
Organisms: Rattus norvegicus
Protein: Hsd11b1 (P16232)
Natural substrates and products: androstenedione + NADPH + H+ -> testosterone + NADP+ (the two reactions 11beta-HSD1-dehydrogenase, EC 1.1.1146, and 17beta-HSD3, EC 1.1.1.64, which utilize NADPH are competing for NADPH from the same cofactor pool. 11beta-HSD1-dehydrogenase serves as a NADPH-regenerating system that is tightly coupled in regulating 17beta-HSD3 reaction synthesizing testosterone. A cycle can exist whereby the NADPH produced by 11beta-HSD1 dehydrogenase can drive the reductase activity of 17beta-HSD3 and the NADP+ produced by 17beta-HSD3 and other enzymes involved in testosterone biosynthesis can drive the dehydrogenase activity of 11beta-HSD1; product: i.e. 4-androsten-17beta-ol-3-one)
Substrates and products: androstenedione + NADPH + H+ -> testosterone + NADP+ (product: i.e. 4-androsten-17-ol-3-one)
Function: physiological function (the two reactions 11beta-HSD1-dehydrogenase, EC 1.1.1146, and 17beta-HSD3, EC 1.1.1.64, which utilize NADPH are competing for NADPH from the same cofactor pool. 11beta-HSD1-dehydrogenase serves as a NADPH-regenerating system that is tightly coupled in regulating 17beta-HSD3 reaction synthesizing testosterone. A cycle can exist whereby the NADPH produced by 11beta-HSD1 dehydrogenase can drive the reductase activity of 17beta-HSD3 and the NADP+ produced by 17beta-HSD3 and other enzymes involved in testosterone biosynthesis can drive the dehydrogenase activity of 11beta-HSD1)
Localisation: cytoplasm
Source tissue: Leydig cell

Guo, J.; Deng, H.; Li, H.; Zhu, Q.; Zhao, B.; Chen, B.; Chu, Y.; Ge, R.S. Effects of methoxychlor and its metabolite 2,2-bis(p-hydroxyphenyl)-1,1,1-trichloroethane on 11beta-hydroxysteroid dehydrogenase activities in vitro (2013), Toxicol. Lett., 218, 18-23.
Organisms: Homo sapiens, Rattus norvegicus
Protein: HSD11B1 (P28845) [Homo sapiens]; Hsd11b1 (P16232) [Rattus norvegicus]
Inhibitors (-): 2-bis(p-hydroxyphenyl)-1,1,1-trichloroethane (competitive. Also inhibitory to isoform 11beta-HSD2) [Homo sapiens, Rattus norvegicus]; methoxychlor (competitive. Not inhibitory to isoform 11beta-HSD2) [Homo sapiens]
IC50: 0.00191 mM for methoxychlor (37°C, pH not specified in the publication, microsomal assay) [Homo sapiens]; 0.00888 mM for 2-bis(p-hydroxyphenyl)-1,1,1-trichloroethane (37°C, pH not specified in the publication, microsomal assay) [Homo sapiens]; 0.00915 mM for 2-bis(p-hydroxyphenyl)-1,1,1-trichloroethane (37°C, pH not specified in the publication, microsomal assay) [Rattus norvegicus]
Localisation: microsome [Homo sapiens, Rattus norvegicus]
Source tissue: liver [Homo sapiens]; testis [Rattus norvegicus]

Itoi, S.; Terao, M.; Murota, H.; Katayama, I. 11beta-Hydroxysteroid dehydrogenase 1 contributes to the pro-inflammatory response of keratinocytes (2013), Biochem. Biophys. Res. Commun., 440, 265-270.
Organisms: Homo sapiens
Natural substrates and products: cortisone + NADPH + H+ -> cortisol + NADP+
Cofactors: NADPH
Function: physiological function (isoform 11beta-HSD1 modulates a pro-inflammatory response in normal human epidermal keratinocytes by altering cortisol production)
Expression: up-regulated (expression of isoform 11beta-HSD1 is induced by UV-B irradiation and in response to the pro-inflammatory cytokines, interleukin-1beta and tumor necrosis factor alpha)
Source tissue: keratinocyte
Subunits: x * 32000, SDS-PAGE
Molecular weight: 32000 Da (x * 32000, SDS-PAGE)
Names used: 11beta-HSD1; 11beta-hydroxysteroid dehydrogenase 1

Mitic, T.; Shave, S.; Semjonous, N.; McNae, I.; Cobice, D.F.; Lavery, G.G.; Webster, S.P.; Hadoke, P.W.; Walker, B.R.; Andrew, R. 11beta-Hydroxysteroid dehydrogenase type 1 contributes to the balance between 7-keto- and 7-hydroxy-oxysterols in vivo (2013), Biochem. Pharmacol., 86, 146-153.
Organisms: Mus musculus
Substrates and products: 11-dehydrocorticosterone + NADPH + H+ <=> corticosterone + NADP+; 7-oxo-cholesterol + NADP+ <=> 7beta-hydroxycholesterol + NADPH + H+; 7beta-hydroxycholesterol + NADPH + H+ <=> 7-oxo-cholesterol + NADP+; corticosterone + NADP+ <=> 11-dehydrocorticosterone + NADPH + H+
Cofactors: NADP+; NADPH
Inhibitors (-): 7-oxo-cholesterol; 7beta-hydroxycholesterol
IC50: 0.0022 mM for 7beta-hydroxycholesterol (recombinant enzyme, at pH 7.4 and 37°C); 0.0194 mM for 7-oxo-cholesterol (recombinant enzyme, at pH 7.4 and 37°C)
KM: 0.0002 mM for 11-Dehydrocorticosterone (recombinant enzyme, at pH 7.4 and 37°C); 0.0013 mM for 11-Dehydrocorticosterone (native enzyme, at pH 7.4 and 37°C); 0.00178 mM for corticosterone (recombinant enzyme, at pH 7.4 and 37°C); 0.0042 mM for corticosterone (native enzyme, at pH 7.4 and 37°C); 0.3176 mM for 7beta-hydroxycholesterol (recombinant enzyme, at pH 7.4 and 37°C); 1.269 mM for 7-oxo-cholesterol (recombinant enzyme, at pH 7.4 and 37°C); 3.5 mM for 7beta-hydroxycholesterol (native enzyme, at pH 7.4 and 37°C)
Localisation: microsome
Source tissue: hepatocyte
Cloning: expressed in HEK-293 cells
Names used: 11beta-hydroxysteroid dehydrogenase type 1; 11betaHSD1

Brooks, K.; Burns, G.; Spencer, T.E. Biological roles of hydroxysteroid (11-beta) dehydrogenase 1 (HSD11B1), HSD11B2, and glucocorticoid receptor (NR3C1) in sheep conceptus elongation (2015), Biol. Reprod., 93, 38.
Organisms: Ovis aries
Protein: HSD11B2 (P50168), HSD11B1 (P51975)
Natural substrates and products: cortisol + NADP+ <=> cortisone + NADPH + H+; cortisone + NADPH + H+ <=> cortisol + NADP+
Cofactors: NADP+; NADPH
Inhibitors (-): morpholino antisense oligonucleotide (about 50% inhibition at 0.002 mM; about 50% inhibition at 0.002 mM)
Source tissue: conceptus trophectoderm; endometrial luminal epithelium
Names used: HSD11B1 (isoform); Hsd11B2 (isoform); hydroxysteroid (11-beta) dehydrogenase

Hofer, S.; Kratschmar, D.V.; Schernthanner, B.; Vuorinen, A.; Schuster, D.; Odermatt, A.; Easmon, J. Synthesis and biological analysis of benzazol-2-yl piperazine sulfonamides as 11beta-hydroxysteroid dehydrogenase 1 inhibitors (2013), Bioorg. Med. Chem. Lett., 23, 5397-5400.
Organisms: Homo sapiens
Protein: HSD11B1 (P28845)
Natural substrates and products: cortisone + NADPH + H+ -> cortisol + NADP+
Cofactors: NADPH
Inhibitors (-): (3beta,18alpha)-3-hydroxy-11-oxoolean-12-en-30-oate; 1-methyl-2-[4-(4-methylbenzene-1-sulfonyl)piperazin-1-yl]-1H-benzimidazole; 2-[4-(3,4-dimethoxybenzene-1-sulfonyl)piperazin-1-yl]-1-methyl-1H-benzimidazole; 2-[4-(3-methylbenzene-1-sulfonyl)piperazin-1-yl]-1,3-benzothiazole (89% residual activity at 0.02 mM); 2-[4-(3-tert-butylbenzene-1-sulfonyl)piperazin-1-yl]-1,3-benzoxazole (18% residual activity at 0.02 mM); 2-[4-(3-[[(hydroxyamino)oxy]methyl]benzene-1-sulfonyl)piperazin-1-yl]-1-methyl-1H-benzimidazole (60% residual activity at 0.02 mM); 2-[4-(4-methoxy-3-nitrobenzene-1-sulfonyl)piperazin-1-yl]-1-methyl-1H-benzimidazole (75% residual activity at 0.02 mM); 2-[4-(4-methoxybenzene-1-sulfonyl)piperazin-1-yl]-1-methyl-1H-benzimidazole; 2-[4-(4-methylbenzene-1-sulfonyl)piperazin-1-yl]-1H-benzimidazole; 2-[4-(4-tert-butylphenyl)sulfonylpiperazin-1-yl]-1-methyl-benzimidazole; 2-[4-(4-[[(hydroxyamino)oxy]methyl]benzene-1-sulfonyl)piperazin-1-yl]-1-methyl-1H-benzimidazole (90% residual activity at 0.02 mM); 2-[4-(benzenesulfonyl)piperazin-1-yl]-1-methyl-1H-benzimidazole; 3-chloro-2-methyl-N-(4-(2-(4-methylpiperazin-1-yl)-2-oxoethyl)thiazol-2-yl)benzenesulfonamide; 4-[4-(1-methyl-1H-benzimidazol-2-yl)piperazine-1-sulfonyl]benzoic acid (90% residual activity at 0.02 mM); Merck-544; [4-(1H-benzimidazol-2-yl)piperazin-1-yl](4-methylphenyl)methanone (65% residual activity at 0.02 mM)
IC50: 0.0007 mM for 1-methyl-2-[4-(4-methylbenzene-1-sulfonyl)piperazin-1-yl]-1H-benzimidazole (pH and temperature not specified in the publication); 0.0042 mM for 2-[4-(4-methoxybenzene-1-sulfonyl)piperazin-1-yl]-1-methyl-1H-benzimidazole (pH and temperature not specified in the publication); 0.0048 mM for 2-[4-(4-tert-butylphenyl)sulfonylpiperazin-1-yl]-1-methyl-benzimidazole (pH and temperature not specified in the publication); 0.0064 mM for 2-[4-(benzenesulfonyl)piperazin-1-yl]-1-methyl-1H-benzimidazole (pH and temperature not specified in the publication); 0.0185 mM for 2-[4-(3,4-dimethoxybenzene-1-sulfonyl)piperazin-1-yl]-1-methyl-1H-benzimidazole (pH and temperature not specified in the publication); 0.02 mM for 2-[4-(4-methylbenzene-1-sulfonyl)piperazin-1-yl]-1H-benzimidazole (pH and temperature not specified in the publication); 0.0272 mM for 2-[4-(4-methoxy-3-nitrobenzene-1-sulfonyl)piperazin-1-yl]-1-methyl-1H-benzimidazole (pH and temperature not specified in the publication)
Names used: 11beta-HSD1; 11beta-hydroxysteroid dehydrogenase 1

Lee, Y.; Shin, Y.J.; Ahn, S.K. 3-Amino-N-adamantyl-3-methylbutanamide derivatives as 11beta-hydroxysteroid dehydrogenase 1 inhibitor (2014), Bioorg. Med. Chem. Lett., 24, 1421-1425.
Organisms: Homo sapiens, Mus musculus
Protein: HSD11B1 (P28845) [Homo sapiens]
Natural substrates and products: cortisone + NADPH + H+ -> cortisol + NADP+ [Mus musculus, Homo sapiens]
Cofactors: NADPH [Mus musculus, Homo sapiens]
Inhibitors (-): (1r,4s)-4-[3-[(3-chloro-2-methylbenzene-1-sulfonyl)amino]-3-methylbutanamido]tricyclo[3.3.1.1~3,7~]decane-1-carboxamide [Homo sapiens, Mus musculus]; (1s,4r)-4-[3-[(2,3-dichlorobenzene-1-sulfonyl)amino]-3-methylbutanamido]tricyclo[3.3.1.1~3,7~]decane-1-carboxamide [Homo sapiens, Mus musculus]; (1s,4r)-4-[3-[(2,3-difluorobenzene-1-sulfonyl)amino]-3-methylbutanamido]tricyclo[3.3.1.1~3,7~]decane-1-carboxamide [Homo sapiens, Mus musculus]; (1s,4r)-4-[3-[(2,4-difluorobenzene-1-sulfonyl)amino]-3-methylbutanamido]tricyclo[3.3.1.1~3,7~]decane-1-carboxamide [Homo sapiens, Mus musculus]; (1s,4r)-4-[3-[(2,6-difluorobenzene-1-sulfonyl)amino]-3-methylbutanamido]tricyclo[3.3.1.1~3,7~]decane-1-carboxamide [Homo sapiens, Mus musculus]; (1s,4r)-4-[3-[(2-fluorobenzene-1-sulfonyl)amino]-3-methylbutanamido]tricyclo[3.3.1.1~3,7~]decane-1-carboxamide [Homo sapiens, Mus musculus]; (1s,4r)-4-[3-[(3,5-difluorobenzene-1-sulfonyl)amino]-3-methylbutanamido]tricyclo[3.3.1.1~3,7~]decane-1-carboxamide [Homo sapiens, Mus musculus]; (1s,4r)-4-[3-[(3-chloro-2-fluorobenzene-1-sulfonyl)amino]-3-methylbutanamido]tricyclo[3.3.1.1~3,7~]decane-1-carboxamide [Homo sapiens, Mus musculus]; (1s,4r)-4-[3-[(3-chloro-2-methylbenzene-1-sulfonyl)amino]-3-methylbutanamido]tricyclo[3.3.1.1~3,7~]decane-1-carboxamide [Homo sapiens, Mus musculus]; (1s,4r)-4-[3-[(3-chloro-2-methylbenzene-1-sulfonyl)amino]-3-methylbutanamido]tricyclo[3.3.1.1~3,7~]decane-1-carboxylic acid [Homo sapiens, Mus musculus]; (1s,4r)-4-[3-[(3-chlorobenzene-1-sulfonyl)amino]-3-methylbutanamido]tricyclo[3.3.1.1~3,7~]decane-1-carboxamide [Homo sapiens, Mus musculus]; (1s,4r)-4-[3-[(3-fluorobenzene-1-sulfonyl)amino]-3-methylbutanamido]tricyclo[3.3.1.1~3,7~]decane-1-carboxamide [Homo sapiens, Mus musculus]; (1s,4r)-4-[3-[(4-fluorobenzene-1-sulfonyl)amino]-3-methylbutanamido]tricyclo[3.3.1.1~3,7~]decane-1-carboxamide [Homo sapiens, Mus musculus]; (3R)-3-[(3-chloro-2-methylbenzene-1-sulfonyl)amino]-N-(tricyclo[3.3.1.1~3,7~]decan-2-yl)butanamide [Homo sapiens, Mus musculus]; (3S)-3-[(3-chloro-2-methylbenzene-1-sulfonyl)amino]-N-(tricyclo[3.3.1.1~3,7~]decan-2-yl)butanamide [Homo sapiens, Mus musculus]; 2-[1-[(3-chloro-2-methylbenzene-1-sulfonyl)amino]cyclopropyl]-N-(tricyclo[3.3.1.1~3,7~]decan-2-yl)acetamide [Homo sapiens, Mus musculus]; 3-[(3-chloro-2-methylbenzene-1-sulfonyl)amino]-3-methyl-N-(tricyclo[3.3.1.1~3,7~]decan-1-yl)butanamide [Homo sapiens, Mus musculus]; 3-[(3-chloro-2-methylbenzene-1-sulfonyl)amino]-3-methyl-N-(tricyclo[3.3.1.1~3,7~]decan-2-yl)butanamide [Homo sapiens, Mus musculus]; 3-[(3-chloro-2-methylbenzene-1-sulfonyl)amino]-N-cycloheptyl-3-methylbutanamide [Homo sapiens, Mus musculus]; 3-[(3-chloro-2-methylbenzene-1-sulfonyl)amino]-N-cyclohexyl-3-methylbutanamide [Homo sapiens, Mus musculus]; 3-[(3-chloro-2-methylbenzene-1-sulfonyl)amino]-N-[(2s,5r)-5-(methanesulfonyl)tricyclo[3.3.1.1~3,7~]decan-2-yl]-3-methylbutanamide [Homo sapiens, Mus musculus]; 3-[(3-chloro-2-methylbenzene-1-sulfonyl)amino]-N-[(2s,5r)-5-hydroxytricyclo[3.3.1.1~3,7~]decan-2-yl]-3-methylbutanamide [Homo sapiens, Mus musculus]; AMG-221 [Homo sapiens, Mus musculus]